Organism: Homo sapiens

Ligands in cell-cell communication lists:
1. Vitamin A: listed by MEBOCOST; metabolite transporter

Receptor: RBP2
Protein name: Retinol-binding protein 2